Relations of Homo sapiens RABGGTB in Comparative Toxicogenomics Database, through Pathway Commons
This database curates links between chemicals and genes. Its gene-to-gene pairs are inferred by rule, often only because both genes are linked to the same chemical, so the cited papers may not show a direct effect.

RABGGTB has its expression controlled by NOG [PMID 27188386].
RABGGTB is affected by 2,2',4,4'-Tetrabromodiphenyl ether [PMID 19095052]; 2,3,7,8-tetrachlorodibenzodioxine [PMID 15056799, 20106945, 21215274, 21632981]; 2-methylcholine [PMID 21179406]; DDT [PMID 25014179]; GW 4064 [PMID 30611723]; Gold [PMID 25523186]; N(alpha)-methyl-L-tryptophan [PMID 31054353]; Vincristine [PMID 23649840]; all-trans-retinoic acid [PMID 15498508, 16140955]; aristolochic acid A [PMID 33212167]; benzo[a]pyrene [PMID 20106945, 33278487]; bisphenol A [PMID 21786754, 29275510, 30816183, 30903817, 31601247, 32528016 and 1 more]; chloropicrin [PMID 26352163]; cobalt dichloride [PMID 19376846]; cyclosporin A [PMID 25562108]; cytarabine [PMID 19194470]; deguelin [PMID 33512557]; dicrotophos [PMID 28302478]; diuron [PMID 35967413]; dorsomorphin [PMID 27188386]; farnesol [PMID 30611723]; fulvestrant [PMID 31601247]; genistein [PMID 26865667]; ivermectin [PMID 32959892]; leflunomide [PMID 28988120].
RABGGTB is affected by methylarsonous acid [PMID 23876855]; methylmercury chloride [PMID 28001369]; oleic acid [PMID 30611723]; ozone [PMID 35430440]; phenobarbital [PMID 19159669]; phenylmercury acetate [PMID 26272509, 27188386]; picoxystrobin [PMID 33512557]; potassium dichromate [PMID 23718831]; pyrimidifen [PMID 33512557]; rotenone [PMID 29955902, 33512557]; tamibarotene [PMID 15498508]; testosterone [PMID 33359661]; thiophenes [PMID 16140955]; trichostatin A [PMID 24935251]; uranium atom [PMID 15672453]; urethane [PMID 28818685]; valproic acid [PMID 23179753, 26272509, 27188386, 29154799].